Pathway figure: Mechanism by which MSCs regulate macrophage polarization in the context of SCI
Paper: Mechanism of mesenchymal stem cells in spinal cord injury repair through macrophage polarization. Nan An, et al. Cell Biosci. 2021;11:41. PMC7903655, Fig. 2
Candidate Homo sapiens genes, from OCR of the figure and alias matching: ARG1, IL4R, CCL5, CCL2, STAT6, CCR2, CCR5

Caption: Mechanism by which MSCs regulate macrophage polarization in the context of SCI. MSCs can promote the polarization of macrophages at the site of SCI by secreting soluble proteins including IL-4, IL-13, PACAP, CCL2, CCL5, and ED-Siglec-9. IL-4 can activate the JNK, JAK/STAT6, and PI3K signal pathways through IL-4R, and ultimately promote the expression of M2 related genes. In turn, IL-13 activates IL-10R, thereby participating in the process by acting on STAT6. In addition, CCL5 can induce high levels of IL-4 by acting on CCL5R, thereby promoting M2 polarization of macrophages. CCL2 can induce the expression of MCPIP through CCR2, thereby activating C/EBPβ, PPARγ, and inhibiting NF-κB to exert anti-inflammatory effects. ED-Siglec-9 also works synergistically with CCR2. Regarding PACAP, its mechanism of action is not yet clear. Furthermore, MSCs-exo can also play a similar role, by carrying MiR-216a-5p and lncRNAs Gm37494, which will inhibit TLR4/NF-κB and activate PI3K/AKT signaling pathway, and downregulate the expression of MiR-130b-3p and upregulate the expression of PPARγ, respectively, hence, inhibiting M1 and enhancing M2 marker expression. Lastly, MSCs can improve the inflammatory environment of the SCI site and relieve its manifestations. AKT, protein kinase B; CCL, chemokine (C-C motif) ligand; CCR, chemokine (C-C motif) receptor; C/EBPβ, CCAAT/enhancer-binding protein beta; ED-Siglec-9, ectodomain of sialic acid-binding Ig-like lectin-9; IL, interleukin; JAK, Janus kinase; JNK, c-Jun N-terminal kinase; lncRNAs, long non-coding RNAs; MCPIP, monocyte chemoattractant protein-1-induced protein.; MSCs, mesenchymal stem cells; NF-κB, nuclear factor kappa-B; PACAP, pituitary adenylate cyclase-activating polypeptide; PI3K, phosphoinositide 3-kinase; PPARβ, peroxisome-proliferator-activated receptor β; SCI, spinal cord injury; TLR, Toll-like receptor
